araFGH
Escherichia coli K-12 MG1655, RegulonDB 14.5

Location: 1982554-1986128, reverse strand
Promoter sequences: the transcription start is the capital letter

Genes in order:
1. araF (b1901): arabinose ABC transporter periplasmic binding protein
2. araG (b1900): arabinose ABC transporter ATP binding subunit
3. araH (b4460): arabinose ABC transporter membrane subunit

Transcription units:
- araF, araG, araH, from promoter araFp2 (sigma38), start -20 from araF, sequence aatgctttgttttccgattaatttaacgaatgtcattcgtttttgccctacacaaaacgaCactaaagctggagagaacca. Weak evidence, PMID 21398637.
- araF, araG, araH, from promoter araFp3 (sigma38), start -110 from araF, sequence aattctgcgatgtgatattgctctcctatggagaattaatttctcgctaaaactatgtcaAcacagtcacttatcttttag; activated by AraC-α-L-arabinopyranose, CRP-cyclic-AMP. Weak evidence, PMID 21398637, 2445996.
- araF, araG, araH, from promoter araFp1 (sigma70), start -110 from araF, sequence aattctgcgatgtgatattgctctcctatggagaattaatttctcgctaaaactatgtcaAcacagtcacttatcttttag; activated by AraC-α-L-arabinopyranose, CRP-cyclic-AMP. Weak evidence, PMID 21398637, 2445996.
